Pathway figure: Ingenuity Pathway Analysis visualization of oncogene interactions
Paper: Identification of ovarian cancer associated genes using an integrated approach in a Boolean framework. Gaurav Kumar, et al. BMC Syst Biol. 2013;7:12-12. PMC3605242, F6
Automatic matches of the figure's words to Homo sapiens gene names (unchecked): TNFSF11, DCN, PLAUR, GNAI2, CD36, IL2RB, CD24, ERBB3, PTPRC, KIT, AXL, ERBB2, ADAM17, ITGB1, ITGB3, TLR9, INSR, MYD88, SNAP23, TLR5, CXCR4, IRAK1, EGFR, CSF2RB, DAB2, SNCG, PPP2R1A, LYN, PRKCD, JAK3, PPP2CA, FLNA, GIPC1, MAP3K5, IRS2, FADD, PELI1, SHC1, BTK, AKT1, PLEC, MYO6, PPP2R2B, GRB2, DPYSL2, APPL1, HSPA8, PROX1, YWHAG, SP3, CASP3, PPM1D, NEDD9, CBL, CDKN1B, IKBKG, TNFAIP3, CCND1, SMAD2, CDK1, HCLS1, MDM2, STAT3, ATR, PARK7, RB1, XRCC6, JUND, DACH1, TP53, CEBPB, KAT2B, ATM, CHEK2, CDK7, JUN, DNAJA1, GLI2, PELP1, MED14, RAD51, DBF4, CDC25C, SMARCA4, NCOA4, FOS, PML, TP53BP1, BRCA1

Caption: Ingenuity Pathway Analysis visualization of oncogene interactions. Interaction of nine differentially expressed genes with high Boolean scores in the human signalling network mapped to known oncogenes in the Ingenuity Pathway Analysis knowledge-based expert system.
